MNXR117507: S-adenosyl-L-methionine:tRNA (guanine10-N2)-dimethyltransferase

Reaction: S-adenosyl-L-homocysteine (MNXM1102167) + H(+) (MNXM1) + an N2-dimethylguanine10 in tRNA (MNXM728037) = S-adenosyl-L-methionine (MNXM1363767) + an N2-methylguanine10 in tRNA (MNXM9191)
Mass and charge balanced.
Compounds:
- S-adenosyl-L-homocysteine (MNXM1102167; chebi:57856), C14H20N6O5S, charge 0, SMILES NC1=NC=NC2=C1N=CN2[C@@H]1O[C@H](CSCC[C@H]([NH3+])C(=O)[O-])[C@@H](O)[C@H]1O
- H(+) (MNXM1; mnx:PROTON), H, charge 1, SMILES [H+]
- an N2-dimethylguanine10 in tRNA (MNXM728037; metacycM:tRNA-Containing-N2-dimethylguanine-10), C12H15N5O11P2*2, charge -2, SMILES [*]OP(=O)([O-])OC[C@H]1O[C@@H](N2C=NC3=C2N=C(N(C)C)NC3=O)[C@H](O)[C@@H]1OP(=O)([O-])O[*]
- S-adenosyl-L-methionine (MNXM1363767; chebi:59789), C15H23N6O5S, charge 1, SMILES C[S+](CC[C@H]([NH3+])C(=O)[O-])C[C@H]1O[C@@H](N2C=NC3=C2N=CN=C3N)[C@H](O)[C@@H]1O
- an N2-methylguanine10 in tRNA (MNXM9191; metacycM:tRNA-Containing-N2-Methylguanine-10), C11H13N5O11P2*2, charge -2, SMILES [*]OP(=O)([O-])OC[C@H]1O[C@@H](N2C=NC3=C2N=C(NC)NC3=O)[C@H](O)[C@@H]1OP(=O)([O-])O[*]

The same reaction in each source database:
- MetaCyc RXN-12372 (S-adenosyl-L-methionine:tRNA (guanine10-N2)-dimethyltransferase): S-adenosyl-L-methionine + an N2-methylguanine10 in tRNA => an N2-dimethylguanine10 in tRNA + S-adenosyl-L-homocysteine + H+
